Relations of Homo sapiens ZNF749 in Comparative Toxicogenomics Database, through Pathway Commons
This database curates links between chemicals and genes. Its gene-to-gene pairs are inferred by rule, often only because both genes are linked to the same chemical, so the cited papers may not show a direct effect.

ZNF749 has its expression controlled by NOG [PMID 27188386].
ZNF749 is affected by 2-palmitoylglycerol [PMID 37199045]; all-trans-retinoic acid [PMID 33167477]; aristolochic acid A [PMID 33212167]; dorsomorphin [PMID 27188386]; methylmercury chloride [PMID 28001369]; ozone [PMID 35430440]; phenylmercury acetate [PMID 26272509, 27188386].